Pathway: L-leucine biosynthesis
Organism: Cronobacter sakazakii (strain ATCC BAA-894) (Enterobacter sakazakii)

Class: Amino-acid biosynthesis

Sub-pathway: L-leucine from 3-methyl-2-oxobutanoate
Step 1 of 4: 2-isopropylmalate synthase, gene leuA (ESA_03264), UniProt A7MIC5, EC 2.3.3.13
  3-methyl-2-oxobutanoate + acetyl-CoA + H2O = (2S)-2-isopropylmalate + CoA + H(+) [RHEA:21524]
  Cofactors: Mn(2+)
  Location: Cytoplasm
  Function: Catalyzes the condensation of the acetyl group of acetyl-CoA with 3-methyl-2-oxobutanoate (2-ketoisovalerate) to form 3-carboxy-3-hydroxy-4-methylpentanoate (2-isopropylmalate).
  Evidence for the pathway: by sequence model
Step 2 of 4: 3-isopropylmalate dehydratase large subunit, gene leuC (ESA_03266), UniProt A7MIC7, EC 4.2.1.33
  (2R,3S)-3-isopropylmalate = (2S)-2-isopropylmalate [RHEA:32287]
  Cofactors: [4Fe-4S] cluster
  Function: Catalyzes the isomerization between 2-isopropylmalate and 3-isopropylmalate, via the formation of 2-isopropylmaleate.
  Evidence for the pathway: by sequence model
Step 2 of 4: 3-isopropylmalate dehydratase small subunit, gene leuD (ESA_03267), UniProt A7MQ53, EC 4.2.1.33
  (2R,3S)-3-isopropylmalate = (2S)-2-isopropylmalate [RHEA:32287]
  Function: Catalyzes the isomerization between 2-isopropylmalate and 3-isopropylmalate, via the formation of 2-isopropylmaleate.
  Evidence for the pathway: by sequence model
